Organism: Homo sapiens

Regulation collected from pathway and interaction resources:
- AR (Androgen receptor) regulates transcription of [this gene product] [HTRIdb; PMID 20610535]
- CREB1 (Cyclic AMP-responsive element-binding protein 1) induces transcription of [this gene product] [ExTRI, NTNU.Curated; PMID 22383952]
- HNF1A (Hepatocyte nuclear factor 1-alpha) induces transcription of [this gene product] [ExTRI, NTNU.Curated; PMID 22383952]
- Binding partners, no direction known: TMEM39B [HPRD, SPIKE; PMID 16169070]

Intercellular roles and location: intracellular

Target: NAGS
Identifier: Q8N159
Protein name: N-acetylglutamate synthase, mitochondrial